HTH-type transcriptional repressor ComR (comR, b1111, UniProt P75952)

Organism: Escherichia coli K-12 MG1655
General function: transcription, DNA-templated
Specific function: Represses expression of BhsA/ComC by binding to its promoter region in the absence of copper.

Gene Ontology:
Function: DNA binding; negative regulation of transcription, DNA-templated; response to copper ion; transcription, DNA-templated